MNXR95558: 1-tetradecanoyl-sn-glycerol 3-phosphate O-acyltransferase (n-C12:0)

Reaction: 1-dodecanoyl-sn-glycerol 3-phosphate + Dodecanoyl-[acyl-carrier protein] = acyl carrier protein + 1,2-didodecanoyl-sn-glycerol 3-phosphate
Not balanced or not checked.
Compounds:
- 1-dodecanoyl-sn-glycerol 3-phosphate (MNXM1103432; chebi:72682), C15H29O7P, charge -2, SMILES CCCCCCCCCCCC(=O)OC[C@@H](O)COP(=O)([O-])[O-]
- Dodecanoyl-[acyl-carrier protein] (MNXM726234; keggC:C05223), C12H23OS*, charge 0, SMILES [*]SC(=O)CCCCCCCCCCC
- acyl carrier protein (named as in the source reaction)
- 1,2-didodecanoyl-sn-glycerol 3-phosphate (MNXM90509; biggM:pa120), C27H52O8P, charge -1, SMILES CCCCCCCCCCCC(=O)OCC(COP(=O)([O-])O)OC(=O)CCCCCCCCCCC
EC numbers: 2.3.1.51 (1-acylglycerol-3-phosphate O-acyltransferase)

The same reaction in each source database:
- BiGG AGPAT120 (1-tetradecanoyl-sn-glycerol 3-phosphate O-acyltransferase (n-C12:0)): Acyl carrier protein + 1,2-didodecanoyl-sn-glycerol 3-phosphate = 1-dodecanoyl-sn-glycerol 3-phosphate + Dodecanoyl-ACP (n-C12:0ACP)
